MNXR109494: acetyl-CoA:4-hydroxybutanoate CoA-transferase

Reaction: acetyl-CoA + 4-hydroxybutanoate = 4-hydroxybutanoyl-CoA + acetate
Mass and charge balanced.
Compounds:
- acetyl-CoA (MNXM1104266; chebi:57288), C23H34N7O17P3S, charge -4, SMILES CC(=O)SCCNC(=O)CCNC(=O)[C@H](O)C(C)(C)COP(=O)([O-])OP(=O)([O-])OC[C@H]1O[C@@H](N2C=NC3=C2N=CN=C3N)[C@H](O)[C@@H]1OP(=O)([O-])[O-]
- 4-hydroxybutanoate (MNXM728793; chebi:16724), C4H7O3, charge -1, SMILES O=C([O-])CCCO
- 4-hydroxybutanoyl-CoA (MNXM2334; chebi:58574), C25H38N7O18P3S, charge -4, SMILES CC(C)(COP(=O)([O-])OP(=O)([O-])OC[C@H]1O[C@@H](N2C=NC3=C2N=CN=C3N)[C@H](O)[C@@H]1OP(=O)([O-])[O-])[C@@H](O)C(=O)NCCC(=O)NCCSC(=O)CCCO
- acetate (MNXM26; chebi:30089), C2H3O2, charge -1, SMILES CC(=O)[O-]
EC numbers: 2.8.3.-; 2.8.3.M6

The same reaction in each source database:
- KEGG R05336 (acetyl-CoA:4-hydroxybutanoate CoA-transferase): 4-Hydroxybutanoic acid + Acetyl-CoA <=> 4-Hydroxybutyryl-CoA + Acetate
- MetaCyc RXN-8889: acetyl-CoA + 4-hydroxybutanoate => acetate + 4-hydroxybutanoyl-CoA
- ModelSEED rxn03641 (acetyl-CoA: 4-hydroxybutanoate CoA transferase; R05336; acetyl-CoA:4-hydroxybutanoate CoA-transferase): Acetyl-CoA + 4-Hydroxybutanoate = Acetate + 4-Hydroxybutyryl-CoA
- ModelSEED rxn25216 (RXN-8889.e; acetyl-CoA: 4-hydroxybutanoate CoA transferase; acetyl-CoA:4-hydroxybutanoate CoA-transferase): Acetyl-CoA + 4-Hydroxybutanoate = Acetate + 4-Hydroxybutyryl-CoA
- VMH ACCOAT: Acetyl-CoA + 4-Hydroxybutanoate => Acetate + 4-Hydroxybutyryl-CoA
